FADS1, fatty acid desaturase 1 (Homo sapiens)

Lipid-related gene in the LIPID MAPS Proteome Database (LMP006626). Gene ID 3992. UniProt O60427.

Synonyms: D5D; FADS6; FADSD5; LLCDL1; TU12
Map Location: 11q12.2-q13.1
EC Number: 1.14.19.-
Summary: The protein encoded by this gene is a member of the fatty acid desaturase (FADS) gene family. Desaturase enzymes regulate unsaturation of fatty acids through the introduction of double bonds between defined carbons of the fatty acyl chain. FADS family members are considered fusion products composed of an N-terminal cytochrome b5-like domain and a C-terminal multiple membrane-spanning desaturase portion, both of which are characterized by conserved histidine motifs. This gene is clustered with family members FADS1 and FADS2 at 11q12-q13.1; this cluster is thought to have arisen evolutionarily from gene duplication based on its similar exon/intron organization. [provided by RefSeq, Jul 2008]
Function: Isoform 2 does not exhibit any catalytic activity toward 20:3n-6, but it may enhance FADS2 activity (By similarity). Isoform 1 is a component of a lipid metabolic pathway that catalyzes biosynthesis of highly unsaturated fatty acids (HUFA) from precursor essential polyunsaturated fatty acids (PUFA) linoleic acid (LA) (18:2n-6) and alpha-linolenic acid (ALA) (18:3n-3). Catalyzes the desaturation of dihomo-gamma-linoleic acid (DHGLA) (20:3n-6) and eicosatetraenoic acid (20:4n-3) to generate arachidonic acid (AA) (20:4n-6) and eicosapentaenoic acid (EPA)(20:5n-3), respectively. {ECO
Induction: Strongly down-regulated upon differentiation in a neuroblastoma cell line (at protein level).
Pathway: Lipid metabolism; polyunsaturated fatty acid biosynthesis.
Similarity: Belongs to the fatty acid desaturase family.
Similarity: Contains 1 cytochrome b5 heme-binding domain.
Subcellular Location: Isoform 1: Endoplasmic reticulum membrane {ECO
Subcellular Location: Isoform 2: Endoplasmic reticulum membrane {ECO
Tissue Specificity: Widely expressed, with highest levels in liver, brain, adrenal gland and heart. Highly expressed in fetal liver and brain. {ECO
BioCyc pathways: oleate biosynthesis II (animals)
Reactome pathways: Linoleic acid (LA) metabolism; PPARA activates gene expression; alpha-linolenic acid (ALA) metabolism
GO function: C-5 sterol desaturase activity (TAS); heme binding (IEA); iron ion binding (IEA); oxidoreductase activity (IDA)
GO process: alpha-linolenic acid metabolic process (TAS); cell-cell signaling (NAS); cellular lipid metabolic process (TAS); cellular response to starvation (IDA); icosanoid biosynthetic process (TAS); linoleic acid metabolic process (TAS); phospholipid biosynthetic process (TAS); regulation of cell differentiation (NAS); regulation of transcription, DNA-templated (NAS); small molecule metabolic process (TAS); unsaturated fatty acid biosynthetic process (IDA); unsaturated fatty acid metabolic process (TAS)
GO component: endoplasmic reticulum membrane (TAS); integral component of membrane (NAS); intracellular membrane-bounded organelle (NAS); membrane (IDA); mitochondrion (IEA)
Domains: Cytochrome b5-like heme/steroid binding domain; Fatty acid desaturase, type 1; Fatty acid/sphingolipid desaturase